Reaction: alpha-D-xylose (MNXM146363) [side 1] = alpha-D-xylose (MNXM146363) [side 2]
Mass and charge balanced. Transport between compartments.
Compounds:
- alpha-D-xylose (MNXM146363; chebi:28518), C5H10O5, charge 0, SMILES O[C@@H]1[C@@H](O)[C@@H](O)OC[C@H]1O

The same reaction in each source database:
- ModelSEED: alpha-D-Xylose [outside] = alpha-D-Xylose [inside]
- ModelSEED: alpha-D-Xylose [inside] = alpha-D-Xylose [outside]

Names: RXN0-1683.ce.maizeexp.XYLOSE_XYLOSE; TRANS-RXNBWI-115506.cd.maizeexp.XYLOSE_XYLOSE

Source identifiers: ModelSEED rxn28596, ModelSEED rxn38752
MetaNetX MNXR178386
